Organism: Mus musculus
Assembly: Homotetramer

Components:
3',5'-cyclic AMP (CHEBI:17489), 4 copies
Hcn4 (Potassium/sodium hyperpolarization-activated cyclic nucleotide-gated channel 4, UniProt O70507), 4 copies

Ligands: Potassium ion (K+, CHEBI:29103); Sodium ion (Na+, CHEBI:29101)
Rhea reactions: RHEA:34963, RHEA:29463
Evidence: biological system reconstruction evidence based on orthology evidence used in manual assertion (ECO:0005544)
References: PMID 20829353, PMID 22006928, PMID 19181406, PMID 25580535, PMID 19555650, PMID 17178405

Complex: HCN4 channel complex
Complex Portal accession: CPX-139
Also called: Potassium/sodium hyperpolarization-activated cyclic nucleotide-gated channel 4 tetramer; K/Na hyperpolarization-activated cyclic nucleotide-gated channel 4 tetramer

Hyperpolarization-activated cyclic nucleotide-gated (HCN) ion channel that is dually activated by hyperpolarization and binding of cAMP to their cyclic nucleotide binding domain (CNBD) thereby releasing the tonic inhibition exerted by the cytoplasmic CNBD on the channel pore. Exhibits weak selectivity for potassium over sodium ions and contributes to the native pacemaker currents in heart (If) and possibly in neurons (Ih). Together with HCN2 (O88703, CPX-142), HCN4 is the dominant form of HCN expressed in the heart, especially in the sinoatrial node. Contrary to other ion-gated channels, HCN channels do not require an accessory unit but depolarisation activity is affected by optional accessory proteins such as TRIP8b (Pex5l, Q8C437) or lipids such as phosphatidylinositol-4,5-biphosphate.

Properties: Each Hcn4 subunit contains a transmembrane domain (TMD), similar to other voltage-gated K+ channels, and a C-terminal cyclic nucleotide binding domain (CNBD). Tetramerisation and cAMP binding is both facilitated through the C-terminal linker (between the last TMD and the CNBD) and the CNBD itself.

Gene Ontology: cellular response to cAMP (GO:0071320); inward rectifier potassium channel activity (GO:0005242); intracellular cAMP activated cation channel activity (GO:0005222); HCN channel complex (GO:0098855); regulation of membrane depolarization (GO:0003254); voltage-gated sodium channel activity (GO:0005248); regulation of heart rate by cardiac conduction (GO:0086091); regulation of SA node cell action potential (GO:0098907); regulation of cation channel activity (GO:2001257); potassium ion import across plasma membrane (GO:1990573); sodium ion import across plasma membrane (GO:0098719)